MNXR203058: reaction in the MetaNetX namespace

Reaction: acetyl-CoA + cadaverine = H(+) + N-acetylcadaverine + CoA
Mass and charge balanced.
Compounds:
- acetyl-CoA (MNXM1104266; chebi:57288), C23H34N7O17P3S, charge -4, SMILES CC(=O)SCCNC(=O)CCNC(=O)[C@H](O)C(C)(C)COP(=O)([O-])OP(=O)([O-])OC[C@H]1O[C@@H](N2C=NC3=C2N=CN=C3N)[C@H](O)[C@@H]1OP(=O)([O-])[O-]
- cadaverine (MNXM943; chebi:58384), C5H16N2, charge 2, SMILES [NH3+]CCCCC[NH3+]
- H(+) (MNXM1; mnx:PROTON), H, charge 1, SMILES [H+]
- N-acetylcadaverine (MNXM40085; chebi:134408), C7H17N2O, charge 1, SMILES CC(=O)NCCCCC[NH3+]
- CoA (MNXM727276; chebi:57287), C21H32N7O16P3S, charge -4, SMILES CC(C)(COP(=O)([O-])OP(=O)([O-])OC[C@H]1O[C@@H](N2C=NC3=C2N=CN=C3N)[C@H](O)[C@@H]1OP(=O)([O-])[O-])[C@@H](O)C(=O)NCCC(=O)NCCS

The same reaction in each source database:
- Rhea 79547: cadaverine + acetyl-CoA = N-acetylcadaverine + CoA + H(+)
